Pathway figure: Interaction and localization of proteins, belonging to the angiopoietin signaling pathway and found in samples 2 and/or 3
Paper: Proteome Analysis of Human Follicular Thyroid Cancer Cells Exposed to the Random Positioning Machine. Johann Bauer, et al. Int J Mol Sci. 2017 Mar;18(3):546. PMC5372562, F3
Possible Homo sapiens genes, matched automatically to the figure's text: RRAS, IKBKG, PAK2, IKBKB, NCK1, MRAS, PAK4, PAK3, RASA1, BIRC5, CHUK, GRB2, PTK2, PTPN11, KRAS, PIK3R2, NFKB2, HRAS, AKT1, NFKB1, AKT2, PIK3C3, RRAS2, PAK1IP1, ATM, PIK3R4

Caption: The interaction and localization of proteins, belonging to the angiopoietin signaling pathway and found in samples 2 and/or 3. All proteins marked by a uniform green or blue rim were found in samples 2 and 3, while the proteins of CHUK, IKBKB, BIRC5, RAS1, PIK3R2, PAK1IP1 and AKT2, marked by a upper half red rim were found only in sample 3. Proteins of CHUK, IKBKB, BIRC5, RAS1, IKBKAP, IKBKG, PTPN11, NFKB1, NFKB2 and RELA belong to the angiopoietin pathway only. The rest of the proteins belong to the integrin signaling and the angiopoietin pathway simultaneously. Arrows indicate interaction, while T-bars show inhibition; schemes of a membrane bilayer, a nucleus (circle) and a mitochondrion outline localization.
